# hsa-miR-4445-3p

Organism: Mus musculus
Source: miRTarBase
Content: experimentally tested microRNA to target interactions; genes are those of the organism named

Weak evidence from HITS-CLIP聽, PMID 24038734 (1):
Rapgefl1
